A biochemical reaction

Equation:
G09660 + H2O <=> G02632 + Sulfate

Compounds:
H2O (C00001, H2O)
Sulfate (C00059, H2SO4)

Pathways:
Glycosaminoglycan degradation (map00531)
Metabolic pathways (map01100)

Modules:
Heparan sulfate degradation (M00078)

Name of this reaction: N-acetyl-D-glucosamine-6-sulfate 6-sulfohydrolase
KEGG reaction R07819

Enzymes:
N-acetylglucosamine-6-sulfatase (EC 3.1.6.14)

Orthologs:
N-acetylglucosamine-6-sulfatase (GNS, K01137): human GNS
